Reaction: (2E,4E)-2,4-dichloromuconate = trans-2-chloro-4-carboxymethylenebut-2-en-1,4-olide + chloride
Mass and charge balanced.
Compounds:
- (2E,4E)-2,4-dichloromuconate (MNXM2464; chebi:11438), C6H2Cl2O4, charge -2, SMILES O=C([O-])/C=C(Cl)\C=C(\Cl)C(=O)[O-]
- trans-2-chloro-4-carboxymethylenebut-2-en-1,4-olide (MNXM732938; chebi:57891), C6H2ClO4, charge -1, SMILES O=C([O-])/C=C1/C=C(Cl)C(=O)O1
- chloride (MNXM735978; chebi:17996), Cl, charge -1, SMILES [Cl-]

The same reaction in each source database:
- KEGG: 2,4-Dichloro-cis,cis-muconate <=> trans-2-Chloro-4-carboxymethylenebut-2-en-1,4-olide + Hydrochloric acid

Names: dichloromuconate cycloisomerase
EC numbers: 5.5.1.11 (dichloromuconate cycloisomerase)
Source identifiers: KEGG R05393
MetaNetX MNXR149211
